Organism: Corynebacterium aurimucosum (strain ATCC 700975 / DSM 44827 / CIP 107346 / CN-1) (Corynebacterium nigricans)

Sub-pathway: L-leucine from 3-methyl-2-oxobutanoate
Step 2 of 4: 3-isopropylmalate dehydratase small subunit, gene leuD (cauri_1156), UniProt C3PFZ5, EC 4.2.1.33
  (2R,3S)-3-isopropylmalate = (2S)-2-isopropylmalate [RHEA:32287]
  Function: Catalyzes the isomerization between 2-isopropylmalate and 3-isopropylmalate, via the formation of 2-isopropylmaleate.
  Evidence for the pathway: by sequence model
Step 3 of 4: 3-isopropylmalate dehydrogenase, gene leuB (cauri_1136), UniProt C3PFX5, EC 1.1.1.85
  (2R,3S)-3-isopropylmalate + NAD(+) = 4-methyl-2-oxopentanoate + CO2 + NADH [RHEA:32271]
  Cofactors: Mg(2+), Mn(2+)
  Location: Cytoplasm
  Evidence for the pathway: by sequence model

Pathway: L-leucine biosynthesis (amino-acid biosynthesis) in Corynebacterium aurimucosum (strain ATCC 700975 / DSM 44827 / CIP 107346 / CN-1) (Corynebacterium nigricans).
